Caption: A diagram of several pathways facilitated by AMF to enhance growth and yield under drought stress. AMF enhances water-holding ability, increases root exudation, expands water surface area, promotes lateral root development, and activates molecular mechanisms such as P5CS, SPS, PIP1, and PIP2. It also increases physiochemical mechanisms involving ABA, POD, and ROS, substantially increasing drought stress tolerance. Furthermore, AMF enhances hormonal interactions osmolyte accumulation and induces signaling transduction phenolic accumulation, maintains ionic homeostasis, optimizes the efficiency of PS-I and PS-II, regulates intercellular CO2 concentration, and augments gene expression, thereby improving drought stress tolerance and promoting plant growth and yield under drought conditions. Figure generated using Biorender (https://www.biorender.com/)
Paper: Arbuscular mycorrhizal fungi as integrative modulators of plant tolerance to drought, salinity, and heavy metal stress: mechanistic insights and future directions. Mutaz Mohammed Abdallah, et al. J Genet Eng Biotechnol. 2026 Mar;24(1). PMC12800515, F3
Pathway figure: Diagram of several pathways facilitated by AMF to enhance growth and yield under drought stress
